Regulon: HspR regulon
Species: Mycobacterium flavescens PYR-GCK
Database: RegPrecise 3
Biological process: Heat shock response
Effector: Heat shock
Regulator family: MerR
Regulator locus tag: Mflv_0257
Regulog: HspR - Mycobacteriaceae
Regulator type: Transcription factor
Regulation mode: repressor
Size: 7 genes in 4 operons
Method: comparative genomics reconstruction; positions are relative to the first gene's start codon

Regulated operons:
- hsp. Site: ATGAGCGTACCCGACTCAA at -72 (score 5.3). Genes: hsp (Mflv_0388): Heat shock protein Hsp20.
- lon. Site: TTGAGCGCATCAGGTTCAA at -49 (score 5). Genes: lon (Mflv_3336): ATP-dependent Lon protease.
- dnaK-grpE-dnaJ-hspR. Sites: TTGAGTCACATAGACTCAA at -116 (score 5.2); TTGAGCCCGGTGCACTCAT at -61 (score 5.3). Genes: dnaK (Mflv_0260): Chaperone protein DnaK; grpE (Mflv_0259): Heat shock protein GrpE; dnaJ (Mflv_0258): Chaperone protein DnaJ; hspR (Mflv_0257): Heat shock response transcriptional regulator HspR, MerR family.
- clpB. Site: TTGAGCGGAACAGACTCAA at -96 (score 5.6). Genes: clpB (Mflv_0246): ATP-dependent chaperone ClpB.
